succinylglutamate desuccinylase (aruE, PA0901); also called astE

Organism: Pseudomonas aeruginosa PAO1
Location: Cytoplasmic
General function: cellular amino acid metabolic process, arginine catabolic process to succinate, metabolic process, arginine catabolic process to glutamate, arginine catabolic process
Specific function: zinc ion binding, succinylglutamate desuccinylase activity, hydrolase activity, acting on ester bonds

Reactions
N2-succinylglutamate + H2O => succinate + L-glutamate
N 2-succinylglutamate + H 2O => succinate + L-glutamate

Gene Ontology
Function: zinc ion binding; succinylglutamate desuccinylase activity; hydrolase activity, acting on ester bonds
Process: cellular amino acid metabolic process; arginine catabolic process to succinate; metabolic process; arginine catabolic process to glutamate; arginine catabolic process